iECUMN_1333: Translation
Organism: Escherichia coli UMN026
1 reaction and 1 gene.

- 2 H+ + Alpha-D-Ribose 5-phosphate + Uracil => H2O + Pseudouridine 5 phosphate C9H11N2O9P in the cytosol. Pseudouridylate synthase, encoded by rluD. MetaNetX MNXR103310.